Curated chemical-gene interactions, Comparative Toxicogenomics Database
Organism: Homo sapiens

The compound results in decreased expression of protein:
- BCL2, BCL2L1, BIRC5, MCL1 (PMID 20197088)
- CCND1, MYC, VEGFA (PMID 24587049)
- CCND2, CCND3 (PMID 34627931)

The compound results in decreased phosphorylation of protein:
- AKT1, JAK2, SRC (PMID 20197088)
- STAT3 (PMID 18592012)

The compound results in decreased expression of mRNA:
- BIRC5, CCND1, MYC (PMID 24587049)

The compound results in increased expression of protein:
- BAD, BAX (PMID 20197088)

The compound results in decreased activity of protein:
- STAT3 (PMID 21503893)

The compound results in decreased expression of protein modified form:
- STAT3 (PMID 25896424)

Interactions in context:
- the compound inhibits the reaction [TGFB1 protein results in increased expression of ACTA2 protein] (PMID 30658076)
- the compound inhibits the reaction [[Raloxifene Hydrochloride co-treated with Estradiol] inhibits the reaction [AGT protein results in increased phosphorylation of STAT3 protein]] (PMID 17336289)
- the compound inhibits the reaction [daphnetin inhibits the reaction [Lipopolysaccharides results in increased expression of BAX protein]] (PMID 37209277)
- the compound promotes the reaction [daphnetin inhibits the reaction [Lipopolysaccharides results in decreased expression of BCL2 protein]] (PMID 37209277)
- the compound inhibits the reaction [CSF3 protein results in increased expression of BIRC3 mRNA] (PMID 12393423)
- the compound inhibits the reaction [CSF3 protein results in increased expression of BIRC3 protein] (PMID 12393423)
- the compound inhibits the reaction [IFNA1 protein results in increased expression of BIRC3 mRNA] (PMID 15845643)
- the compound inhibits the reaction [IFNA1 protein results in increased expression of BIRC3 protein] (PMID 15845643)
- the compound inhibits the reaction [IFNG protein results in increased expression of BIRC3 mRNA] (PMID 15845643)
- the compound inhibits the reaction [IFNG protein results in increased expression of BIRC3 protein] (PMID 15845643)
- [the compound results in decreased phosphorylation of STAT3 protein] which results in decreased expression of BIRC5 protein (PMID 18592012)
- the compound inhibits the reaction [BMP10 protein results in increased phosphorylation of STAT3 protein] (PMID 31712309)
- the compound promotes the reaction [daphnetin inhibits the reaction [Lipopolysaccharides results in increased cleavage of CASP3 protein]] (PMID 37209277)
- [the compound results in decreased activity of JAK2 protein] inhibits the reaction [[LEP protein co-treated with bisphenol A] results in decreased activity of CASP3 protein] (PMID 23850738)
- [the compound results in decreased activity of JAK2 protein] inhibits the reaction [[LEP protein co-treated with bisphenol A] results in decreased expression of CASP3 protein] (PMID 23850738)
- [the compound results in decreased activity of JAK2 protein] inhibits the reaction [[LEP protein co-treated with Estradiol] results in decreased activity of CASP3 protein] (PMID 23850738)
- [the compound results in decreased activity of JAK2 protein] inhibits the reaction [[LEP protein co-treated with Estradiol] results in decreased expression of CASP3 protein] (PMID 23850738)
- [the compound results in decreased activity of JAK2 protein] inhibits the reaction [LEP protein results in decreased activity of CASP3 protein] (PMID 23850738)
- [the compound results in decreased activity of JAK2 protein] inhibits the reaction [LEP protein results in decreased expression of CASP3 protein] (PMID 23850738)
- the compound inhibits the reaction [[TNF protein co-treated with IFNG protein] results in increased expression of and results in increased secretion of CCL17 protein] (PMID 22943853)
- the compound inhibits the reaction [[TNF protein co-treated with IFNG protein] results in increased expression of CCL17 mRNA] (PMID 22943853)
- the compound inhibits the reaction [TNF protein results in increased expression of CCL2 protein] (PMID 17666914)
- the compound inhibits the reaction [Nicotine results in increased expression of CCND1 protein] (PMID 20106947)
- [the compound results in decreased phosphorylation of STAT3 protein] which results in decreased expression of CCND1 protein (PMID 18592012)
- the compound inhibits the reaction [Tretinoin results in increased expression of CCND3 protein] (PMID 16920920)
- the compound inhibits the reaction [Ozone results in decreased expression of CFTR mRNA] (PMID 19061877)
- the compound inhibits the reaction [IL6 protein results in decreased expression of CREBBP protein] (PMID 15378487)
- the compound inhibits the reaction [CSF3 protein results in increased phosphorylation of STAT3 protein] (PMID 12393423)
- the compound inhibits the reaction [doxifluridine results in increased expression of CXCL8 mRNA] (PMID 35147423)
- the compound inhibits the reaction [Fluorouracil results in increased expression of CXCL8 mRNA] (PMID 35147423)
- the compound inhibits the reaction [LEP protein results in increased expression of CYP19A1 mRNA] (PMID 28571770)
- the compound inhibits the reaction [LEP protein results in increased expression of CYP19A1 protein] (PMID 28571770)
- the compound inhibits the reaction [IFNG protein results in increased expression of CYP27B1 mRNA] (PMID 16355272)
- the compound inhibits the reaction [Bile Acids and Salts results in increased expression of EGFR protein] (PMID 21127259)
- the compound inhibits the reaction [TGFB1 protein results in increased expression of FN1 protein] (PMID 30658076)
- the compound inhibits the reaction [THPO protein results in increased expression of GP1BA protein] (PMID 20523355)
- the compound inhibits the reaction [Tetradecanoylphorbol Acetate results in decreased expression of GYPA protein] (PMID 20523355)
- the compound inhibits the reaction [2,4,5,2',4',5'-hexachlorobiphenyl results in increased expression of ICAM1 protein] (PMID 19632255)
- the compound inhibits the reaction [TNF protein results in increased expression of ICAM1 protein] (PMID 17666914)
- the compound inhibits the reaction [IFNA1 protein results in increased expression of TYMP mRNA] (PMID 15937643)
- the compound inhibits the reaction [IFNA1 protein results in increased phosphorylation of STAT1 protein] (PMID 15937643)
- the compound inhibits the reaction [IFNA1 protein results in increased phosphorylation of STAT3 protein] (PMID 15845643)
- the compound inhibits the reaction [IFNB1 protein results in increased expression of TYMP mRNA] (PMID 15937643)
- the compound inhibits the reaction [IFNB1 protein results in increased phosphorylation of STAT1 protein] (PMID 15937643)
- the compound inhibits the reaction [IFNG protein results in increased expression of LY96 protein] (PMID 21572044)
- the compound inhibits the reaction [IFNG protein results in increased expression of TYMP mRNA] (PMID 15937643)
- the compound inhibits the reaction [IFNG protein results in increased phosphorylation of STAT1 protein] (PMID 15937643, 21572044)
- the compound inhibits the reaction [IFNG protein results in increased phosphorylation of STAT3 mRNA] (PMID 15845643)
- [the compound results in increased activity of IFNG protein] which results in decreased susceptibility to Eosine I Bluish (PMID 22440610)
- [the compound results in increased activity of IFNG protein] which results in decreased susceptibility to Hydrogen Peroxide (PMID 22440610)
- the compound promotes the reaction [daphnetin inhibits the reaction [Lipopolysaccharides results in increased secretion of IL1B protein]] (PMID 37209277)
- the compound promotes the reaction [Folic Acid inhibits the reaction [Oxygen deficiency results in increased expression of IL1B mRNA]] (PMID 29685624)
- the compound inhibits the reaction [doxifluridine results in increased expression of IL6 mRNA] (PMID 35147423)
- the compound inhibits the reaction [Fluorouracil results in increased expression of IL6 mRNA] (PMID 35147423)
- the compound promotes the reaction [daphnetin inhibits the reaction [Lipopolysaccharides results in increased secretion of IL6 protein]] (PMID 37209277)
- the compound inhibits the reaction [Lipopolysaccharides results in increased expression of IRF1 protein] (PMID 11739238)
- the compound inhibits the reaction [Tetradecanoylphorbol Acetate results in increased expression of ITGA2B protein] (PMID 20523355)
- the compound inhibits the reaction [THPO protein results in increased expression of ITGA2B protein] (PMID 20523355)
- the compound inhibits the reaction [Tetradecanoylphorbol Acetate results in increased expression of ITGB3 protein] (PMID 20523355)
- the compound inhibits the reaction [THPO protein results in increased expression of ITGB3 protein] (PMID 20523355)
- the compound inhibits the reaction [glycine-extended gastrin 17 results in increased phosphorylation of and results in increased activity of JAK2 protein] (PMID 19153190)
- the compound inhibits the reaction [JAK2 protein results in increased activity of KCNMA1 protein mutant form] (PMID 24696148)
- the compound inhibits the reaction [Silicon Dioxide results in increased phosphorylation of JAK2 protein] (PMID 29894800)
- the compound promotes the reaction [daphnetin inhibits the reaction [Lipopolysaccharides results in increased phosphorylation of JAK2 protein]] (PMID 37209277)
- the compound promotes the reaction [Folic Acid inhibits the reaction [Oxygen deficiency results in increased phosphorylation of JAK2 protein]] (PMID 29685624)
- [the compound results in decreased activity of JAK2 protein] which results in decreased susceptibility to TNF protein (PMID 18606683)
- the compound inhibits the reaction [Nicotine results in decreased activity of MAPK1 protein] (PMID 20106947)
- the compound inhibits the reaction [Nicotine results in decreased activity of MAPK3 protein] (PMID 20106947)
- the compound inhibits the reaction [Bile Acids and Salts results in increased expression of MCL1 protein] (PMID 21127259)
- [the compound results in decreased phosphorylation of STAT3 protein] which results in decreased expression of MYC protein (PMID 18592012)
- the compound inhibits the reaction [Nicotine inhibits the reaction [Lipopolysaccharides results in increased phosphorylation of NFKBIA protein]] (PMID 20943775)
- the compound inhibits the reaction [Silicon Dioxide results in increased expression of PTGS2 protein] (PMID 29894800)
- [the compound results in decreased phosphorylation of STAT3 protein] which results in decreased expression of PTGS2 protein (PMID 18592012)
- [the compound co-treated with U 0126] inhibits the reaction [Nicotine promotes the reaction [RELA protein binds to STAT3 protein modified form]] (PMID 18448488)
- the compound inhibits the reaction [Nicotine promotes the reaction [RELA protein binds to STAT3 protein modified form]] (PMID 18448488)
- the compound promotes the reaction [Folic Acid inhibits the reaction [Oxygen deficiency results in increased expression of RELA protein]] (PMID 29685624)
- the compound inhibits the reaction [Ozone results in increased phosphorylation of STAT1 protein] (PMID 19061877)
- the compound inhibits the reaction [Bile Acids and Salts results in increased expression of and results in increased activity of and results in increased phosphorylation of STAT3 protein] (PMID 21127259)
- the compound inhibits the reaction [Folic Acid results in increased phosphorylation of STAT3 protein] (PMID 25841994)
- the compound inhibits the reaction [glycine-extended gastrin 17 affects the localization of STAT3 protein] (PMID 16442704)
- the compound inhibits the reaction [glycine-extended gastrin 17 results in increased phosphorylation of and results in increased activity of STAT3 protein] (PMID 19153190)
- the compound inhibits the reaction [Raloxifene Hydrochloride inhibits the reaction [Estradiol results in increased phosphorylation of STAT3 protein]] (PMID 17336289)
- the compound inhibits the reaction [Silicon Dioxide results in increased phosphorylation of and results in increased activity of STAT3 protein] (PMID 29894800)
- the compound inhibits the reaction [TGFB1 protein results in increased phosphorylation of STAT3 protein] (PMID 30658076)
- the compound inhibits the reaction [TNF protein results in increased phosphorylation of STAT3 protein] (PMID 17666914)
- the compound promotes the reaction [daphnetin inhibits the reaction [Lipopolysaccharides results in increased phosphorylation of STAT3 protein]] (PMID 37209277)
- the compound promotes the reaction [Folic Acid inhibits the reaction [Oxygen deficiency results in increased phosphorylation of STAT3 protein]] (PMID 29685624)
- the compound results in decreased phosphorylation of and results in decreased activity of STAT3 protein (PMID 25061499)
- the compound results in decreased phosphorylation of and results in decreased expression of STAT3 protein (PMID 24587049)
- [Oxygen deficiency co-treated with the compound] results in decreased phosphorylation of STAT3 protein (PMID 34717917)
- the compound inhibits the reaction [TGFB1 protein results in increased expression of VIM protein] (PMID 30658076)
- the compound promotes the reaction [daphnetin inhibits the reaction [Lipopolysaccharides results in increased secretion of TNF protein]] (PMID 37209277)
- the compound promotes the reaction [Folic Acid inhibits the reaction [Oxygen deficiency results in increased expression of TNF mRNA]] (PMID 29685624)
- the compound promotes the reaction [Folic Acid inhibits the reaction [Oxygen deficiency results in increased secretion of TNF protein]] (PMID 29685624)
- the compound inhibits the reaction [2,4,5,2',4',5'-hexachlorobiphenyl results in increased expression of VCAM1 protein] (PMID 19632255)

Effects on cell and tissue processes:
- the compound inhibits the reaction [CSF2 protein inhibits the reaction [Arsenic Trioxide results in increased apoptotic process]], in Blood Cells, Cell Line, Tumor (PMID 11480559)
- the compound inhibits the reaction [glycine-extended gastrin 17 inhibits the reaction [Celecoxib results in increased apoptotic process]], in HT29 Cells (PMID 16442704)
- the compound inhibits the reaction [glycine-extended gastrin 17 results in decreased apoptotic process], in Esophagus, Cell Line, Tumor (PMID 19153190)
- the compound promotes the reaction [daphnetin inhibits the reaction [Lipopolysaccharides results in increased apoptotic process]], in Caco-2 Cells (PMID 37209277)
- the compound results in increased apoptotic process, in HT29 Cells (PMID 16442704)
- the compound inhibits the reaction [glycine-extended gastrin 17 results in increased cell population proliferation], in HT29 Cells (PMID 16442704)
- the compound results in decreased cell population proliferation, in K562 Cells (PMID 19379557)
- the compound results in decreased cell population proliferation, in Urinary Bladder, Cell Line, Tumor (PMID 24587049)
- [U 0126 co-treated with the compound] inhibits the reaction [Nicotine results in increased cell population proliferation], in Urinary Bladder, Epithelial Cells, Cell Line, Tumor (PMID 18448488)
- the compound promotes the reaction [daphnetin inhibits the reaction [Lipopolysaccharides results in decreased cellular metabolic process]], in Caco-2 Cells (PMID 37209277)
- the compound promotes the reaction [daphnetin inhibits the reaction [[Lipopolysaccharides results in increased detection of oxidative stress] which results in increased abundance of Malondialdehyde]], in Caco-2 Cells (PMID 37209277)
- the compound inhibits the reaction [TGFB1 protein results in increased fibroblast activation], in Fibroblasts, Cell Line (PMID 30658076)
- [Benzoates analog results in increased susceptibility to the compound] which results in increased negative regulation of cell population proliferation, in Myeloid Cells, Cell Line, Tumor (PMID 29472718)
- the compound results in increased negative regulation of mitotic cell cycle, in Urinary Bladder, Cell Line, Tumor (PMID 24587049)
- the compound affects positive regulation of apoptotic process, in Cervix Uteri, Cell Line, Tumor (PMID 25061499)
- the compound affects positive regulation of apoptotic process, in HeLa Cells (PMID 25061499)
- [the compound co-treated with Tetradecanoylphorbol Acetate] results in decreased positive regulation of cell population proliferation, in Erythroblasts, Cell Line, Tumor (PMID 20523355)
- the compound results in decreased positive regulation of cell population proliferation, in Ovary, Cell Line, Tumor (PMID 25896424)
- the compound inhibits the reaction [TGFB1 protein results in increased positive regulation of collagen biosynthetic process], in Fibroblasts, Cell Line (PMID 30658076)
- the compound inhibits the reaction [Nicotine inhibits the reaction [Lipopolysaccharides results in increased positive regulation of NF-kappaB transcription factor activity]], in Neural Stem Cells, Cell Line, Tumor (PMID 20943775)
- the compound affects regulation of cell cycle, in Cervix Uteri, Cell Line, Tumor (PMID 25061499)
- the compound affects regulation of cell cycle, in HeLa Cells (PMID 25061499)
- the compound promotes the reaction [daphnetin inhibits the reaction [Lipopolysaccharides results in increased superoxide dismutase activity]], in Caco-2 Cells (PMID 37209277)

Compound: alpha-cyano-(3,4-dihydroxy)-N-benzylcinnamide (MeSH C095512)
